5-deoxy-D-ribulose 1-phosphate (cpd38549) in ModelSEED biochemistry

formula C5H9O7P, charge -2; SMILES C[C@@H](O)[C@@H](O)C(=O)COP(=O)([O-])[O-]; InChIKey AVEHMJVDRGMBHD-NQXXGFSBSA-L

Synonyms: dRu1P

MetaCyc CPD-23219; ChEBI 144504

Formed in:
- 5-Deoxyribose-1-phosphate <=> 5-deoxy-D-ribulose 1-phosphate (rxn55022)
Consumed in:
- 5-deoxy-D-ribulose 1-phosphate <=> Acetaldehyde + Glycerone-phosphate (rxn55023)